An enzyme

This enzyme is Transferred to 1.17.5.3.
EC 1.1.5.6
Class: Oxidoreductases > Acting on the CH-OH group of donors > With a quinone or similar compound as acceptor

[Comment]
- Transferred entry: formate dehydrogenase-N. Now EC 1.17.5.3, formate dehydrogenase-N

[History]
- EC 1.1.5.6 created 2010, deleted 2017
